THRAP3: innate immunity interactions
Curated in InnateDB. Organism: Homo sapiens.

BMI1 physically associates with THRAP3 (physical association). coimmunoprecipitation, epithelial cell, prostate gland, PMID 24457600
RNF2 (RING1B) physically associates with THRAP3 (physical association). anti bait coimmunoprecipitation, epithelial cell, prostate gland, PMID 24457600